thioacetamide-S-oxide
Mus musculus, Comparative Toxicogenomics Database, MeSH C029188

Interactions in context:
- [CYP2E1 protein results in increased metabolism of Thioacetamide] which results in increased chemical synthesis of thioacetamide-S-oxide (PMID 29763686)
